# ribokinase
EC 2.7.1.15
Class: Transferases > Transferring phosphorus-containing groups > Phosphotransferases with an alcohol group as acceptor
Systematic name: ATP:D-ribose 5-phosphotransferase
Also called: deoxyribokinase; ribokinase (phosphorylating); D-ribokinase

## Reaction
* ATP + D-ribose = ADP + D-ribose 5-phosphate

## Reactions in KEGG
* 2-Deoxy-D-ribose 5-phosphate + ADP <=> Deoxyribose + ATP (R02750)
* ATP + D-Ribose <=> ADP + D-Ribose 5-phosphate (R01051)

## Substrates
* ATP; D-ribose

## Products
* ADP; D-ribose 5-phosphate

## Pathways
* Pentose phosphate pathway (map00030)
* Metabolic pathways (map01100)

## Comment
* 2-Deoxy-D-ribose can also act as acceptor.

## Orthologs
* ribokinase (rbsK, RBKS, K00852): human RBKS; budding yeast RBK1; Arabidopsis AT1G17160; E. coli rbsK

## History
* EC 2.7.1.15 created 1961

## References
* AGRANOFF BW and BRADY RO. Purification and properties of calf liver ribokinase. J Biol Chem 219:221-9 (1956) PMID:13295274
* GINSBURG A. A deoxyribokinase from Lactobacillus plantarum. J Biol Chem 234:481-7 (1959) PMID:13641245
